Organism: Pseudoalteromonas atlantica T6c
Source: RegPrecise 3
Regulator type: Transcription factor
Regulation mode: activator
Size: 7 genes in 1 operons
Method: comparative genomics reconstruction; positions are relative to the first gene's start codon

Regulated operons:
Operon czcD-Patl_2026-czcD-Patl_2028-czcC-czcB-czcA
  Site: ACTCTATACTTAGTATAGACT at -60 (score 4.6)
  czcD (Patl_2025): Co/Zn/Cd efflux protein
  Patl_2026: hypothetical protein
  czcD (Patl_2027): Co/Zn/Cd efflux protein
  Patl_2028: hypothetical protein
  czcC (Patl_2029): Heavy metal efflux RND outer membrane protein
  czcB (Patl_2030): Heavy metal efflux RND transporter, membrane fusion protein
  czcA (Patl_2031): Heavy metal efflux RND transmembrane protein

Regulon: CadR-PbrR regulon
Biological process: Lead resistance; Cadmium resistance
Effector: Lead ion, (Pb2+); Cadmium, ion (Cd2+)
Regulator family: MerR
Regulator locus tag: Patl_2024
Regulog: CadR-PbrR - Alteromonadales
